alpha,alpha-trehalose-phosphate synthase (UDP-forming) (EC 2.4.1.15): catalytic mechanism

Escherichia coli trehalose-6-phosphate synthase is part of the glycosyl transferase family 20, the retaining glycosyl transferases. It is able to catalyse the condensation between Glucose-6-phosphate and UDP-glucose to form trehalose-6-phosphate, an important metabolite for many bacteria and plants. Interest in the enzyme stems both from the study of the unusual reaction mechanism and the fact that it plays a key role in bacterial cell wall synthesis in M. tuberculosis, so is a possible target for antibiotics. It displays sequence and structural identity with the glycogen phosphorylases in particular, suggesting a common mechanism and evolutionary origin. Also found to be similar is the pseudo-glycosyltransferase VldE involved in validoxylamine A 7'-phosphate synthesis.
Reference protein: Trehalose-6-phosphate synthase, otsA (P31677) of Escherichia coli (strain K12)
Reaction: D-glucopyranose 6-phosphate(2-) (CHEBI:61548) + UDP-alpha-D-glucose(2-) (CHEBI:58885) => alpha,alpha-trehalose 6-phosphate(2-) (CHEBI:58429) + UDP(3-) (CHEBI:58223) + hydron (CHEBI:15378)

Catalytic residues:
- His155 (His154 in PDB 1uqt chain A, CATH 3.40.50.2000), main-C: electrostatic stabiliser
- Asp362 (Asp361 in PDB 1uqt chain A, CATH 3.40.50.2000): electrostatic stabiliser

Mechanism proposal 1 (rating 3 of 3): The reaction mechanism proceeds via an SNi type, meaning internal return whereby nucleophilic attack occurs on the same side as the leaving group departs. The ring oxygen of the UDP glucose donates electron density to C1 to allow the UDP to leave the molecule. This forms a shortly lived oxocarbenium ion stabilised by His 154 and Asp 361. Nucleophilic attack from the glucose-6-phosphate OH group on the anomeric carbon of glucose ensures that the configuration is retained to give the disaccharide product. UDP phosphate forming a hydrogen bond to the OH 1 on the acceptor molecule stabilises the negative charges developing on pyrophosphate, promoting UDP as a leaving group and also positions glucose-6-phosphate for nucleophilic attack. The activation of the OH towards nucleophilic attack is accomplished by the UDP moiety acting as a general base to remove a proton.
Step 1. Cleavage of glycosidic bond between C1 and O while hydrogen bonds form between the OH on acceptor and O of phosphate.
Step 2. Oxocarbenium ion intermediate generated is very short-lived. Concomitant Proton transfer and nucleophilic attack of O1 on glucose-6-phosphate on anomeric carbon on glucose intermediate.
Chemical components: overall product formed, bimolecular nucleophilic substitution, intermediate formation, heterolysis, overall reactant used, elimination (not covered by the Ingold mechanisms), proton transfer
References: Insights into Trehalose Synthesis Provided by the Structure of the Retaining Glucosyltransferase OtsA (PMID:12498887); doi:10.1002/ange.201104623; The reaction mechanism of retaining glycosyltransferases. (PMID:26862188); Mechanistic insights into validoxylamine A 7'-phosphate synthesis by VldE using the structure of the entire product complex. (PMID:23028689); The donor subsite of trehalose-6-phosphate synthase: binary complexes with UDP-glucose and UDP-2-deoxy-2-fluoro-glucose at 2 A resolution. (PMID:14570926)
